Pathway figure: TGFB signaling pathway
Paper: TGF-β in the Bone Microenvironment: Role in Breast Cancer Metastases. Jeroen T. Buijs, et al. Cancer Microenviron. 2011 Dec;4(3):261-281. PMC3234330, Fig. 1
Text mining of the figure suggests these Homo sapiens genes: NR2C1, TGFB3, TGFB1, SMAD4, SMAD6, TGFB2, TGFBR1, SMAD7, SMAD3, SMAD9, SMAD5, SMAD2, MAPK14, CDC42, SMAD1, MAPK12, MAPK9, MAPK8, MAPK13, RHOA, MAPK11, MAPK10

Caption: TGF-β signaling pathway. Bioactive TGF-β binds to the TGF-β type II receptor (TβRII), recruiting the TGF-β type I receptor (TβRI a.k.a. ALK5). TβRII phosphorylates and activates TβRI/ALK5, which in turn phosphorylates and activates the intracellular mediators, the receptor-associated Smad (R-Smads) proteins (Smad2 and Smad3). The activated R-Smads form a complex with Smad4 and translocate to the nucleus, binding to DNA binding transcription factors, co-activators and co-repressors regulating TGF-β/Smad target gene expression. In addition, TGF-β is also known to regulate non-Smad pathways, including, Erk, p38 MAPK, Jun N-terminal kinase (JNK), PI3K-Akt and small GTPases
